Pathway: UMP biosynthesis via salvage pathway
Organism: Actinobacillus pleuropneumoniae serotype 3 (strain JL03)

Class: Pyrimidine metabolism

Sub-pathway: UMP from uracil
Step 1 of 1: Uracil phosphoribosyltransferase, gene upp (APJL_0419), UniProt B0BTQ3, EC 2.4.2.9
  UMP + diphosphate = 5-phospho-alpha-D-ribose 1-diphosphate + uracil [RHEA:13017]
  Cofactors: Mg(2+)
  Regulation: Allosterically activated by GTP.
  Evidence for the pathway: by sequence model
